Reaction: Calligonine = tryptamine
Not balanced or not checked.

The same reaction in each source database:
- KEGG: Tryptamine <=> Calligonine
- ModelSEED: Tryptamine = Elaeagnine

Names: R08483

Source identifiers: KEGG R08483, ModelSEED rxn15739
MetaNetX MNXR112028
